Pathway figure: Flowchart for PF-05231023 protection against DR in mice with type 1 diabetes
Paper: Fibroblast Growth Factor 21 Protects Photoreceptor Function in Type 1 Diabetic Mice. Zhongjie Fu, et al. Diabetes. 2018 May;67(5):974-985. PMC5909994, Figure 7
Candidate Homo sapiens genes, from OCR of the figure and alias matching: AKT2, AKT3, AKT1, FGF21

Caption: Flowchart for PF-05231023 protection against DR in mice with type 1 diabetes. Schematic of signaling pathway indicating that PF-05231023 may improve retinal neurovascular activity in diabetic mice by inducing antioxidative NRF2 and decreasing photoreceptor-derived proinflammatory marker IL-1β.
